Pathway: L-tryptophan biosynthesis
Organism: Bordetella pertussis (strain Tohama I / ATCC BAA-589 / NCTC 13251)

Class: Amino-acid biosynthesis

Sub-pathway: L-tryptophan from chorismate
Step 2 of 5: Anthranilate phosphoribosyltransferase, gene trpD (BP3262), UniProt Q7VU66, EC 2.4.2.18
  N-(5-phospho-beta-D-ribosyl)anthranilate + diphosphate = 5-phospho-alpha-D-ribose 1-diphosphate + anthranilate [RHEA:11768]
  Cofactors: Mg(2+)
  Evidence for the pathway: by sequence model
Step 3 of 5: N-(5'-phosphoribosyl)anthranilate isomerase, gene trpF (BP1490), UniProt Q7VY68, EC 5.3.1.24
  N-(5-phospho-beta-D-ribosyl)anthranilate = 1-(2-carboxyphenylamino)-1-deoxy-D-ribulose 5-phosphate [RHEA:21540]
  Evidence for the pathway: by sequence model
Step 4 of 5: Indole-3-glycerol phosphate synthase, gene trpC (BP3261), UniProt Q7VU67, EC 4.1.1.48
  1-(2-carboxyphenylamino)-1-deoxy-D-ribulose 5-phosphate + H(+) = (1S,2R)-1-C-(indol-3-yl)glycerol 3-phosphate + CO2 + H2O [RHEA:23476]
  Evidence for the pathway: by sequence model
Step 5 of 5: Tryptophan synthase alpha chain, gene trpA (BP3590), UniProt Q7VTF0, EC 4.2.1.20
  (1S,2R)-1-C-(indol-3-yl)glycerol 3-phosphate + L-serine = D-glyceraldehyde 3-phosphate + L-tryptophan + H2O [RHEA:10532]
  Function: The alpha subunit is responsible for the aldol cleavage of indoleglycerol phosphate to indole and glyceraldehyde 3-phosphate.
  Evidence for the pathway: by sequence model
Step 5 of 5: Tryptophan synthase beta chain, gene trpB (BP3589), UniProt Q7VTF1, EC 4.2.1.20
  (1S,2R)-1-C-(indol-3-yl)glycerol 3-phosphate + L-serine = D-glyceraldehyde 3-phosphate + L-tryptophan + H2O [RHEA:10532]
  Cofactors: pyridoxal 5'-phosphate
  Evidence for the pathway: by sequence model
